Retrospective temporal molecular phenotyping
Tooth biomarkers to characterize the temporal dynamics of the fetal and early-life exposome. Miao Yu, et al. Environ Int. ;157:106849-106849. PMC8800489, F2

(A) The approach we are proposing provides a pathway from external exposures and their metabolites to the molecular architecture of physiology (the ‘building blocks of life’) to the biological response that is invoked when environmental factors interact with our physiology. (B) A subsample of the classes of compounds we have detected in prenatal and postnatal components of teeth to exemplify the categories in panel A. Clusters are generated by chemical similarity between metabolites.
